Organism: Saccharomyces cerevisiae S288C
Source: CYC2008 curated catalogue

Subunits:
EMP24
ERP1
ERP2
ERV25
ERV46
SAR1
SEC13
SEC16
SEC23
SEC24
SEC31

Method: Affinity Capture-Western,Co-purification
References: PMID 10359606

Complex: COPII